Functional roles, each with the reactions it catalyses.

Citrate transporter
  rxn05211: H+ [outside] + Citrate [outside] <=> H+ [inside] + Citrate [inside]
Ca(2+) Citrate symporter (TC 2.A.11.1.2)
  rxn05213: Ca2+ [outside] + H+ [outside] + Citrate [outside] <=> Ca2+ [inside] + H+ [inside] + Citrate [inside]
Mg(2+) Citrate transporter (TC 2.A.11.1.1)
  rxn05214: H+ [outside] + Citrate [outside] + Mg [outside] <=> H+ [inside] + Citrate [inside] + Mg [inside]
  rxn05589: H+ [outside] + Mg [outside] + Isocitrate [outside] <=> H+ [inside] + Mg [inside] + Isocitrate [inside]
Iron(III) dicitrate transport ATP-binding protein FecE (TC 3.A.1.14.1)
  rxn05557: H2O [inside] + ATP [inside] + 2 Citrate [outside] + Fe+3 [outside] <=> ADP [inside] + Phosphate [inside] + H+ [inside] + 2 Citrate [inside] + Fe+3 [inside]
Ferrous iron transport peroxidase EfeB
  rxn05292: Fe+3 [outside] <=> Fe+3 [inside]
L-threonine transporter, anaerobically inducible
  rxn05300: H+ [outside] + L-Threonine [outside] <=> H+ [inside] + L-Threonine [inside]
Aromatic amino acid transport protein aroP
  rxn05301: H+ [outside] + L-Tyrosine [outside] <=> H+ [inside] + L-Tyrosine [inside]
  rxn05306: L-Phenylalanine [outside] + H+ [outside] <=> L-Phenylalanine [inside] + H+ [inside]
  rxn05663: L-Tryptophan [outside] + H+ [outside] <=> L-Tryptophan [inside] + H+ [inside]
Tyrosine-specific transport protein
  rxn05301: H+ [outside] + L-Tyrosine [outside] <=> H+ [inside] + L-Tyrosine [inside]
Phenylalanine-specific permease
  rxn05306: L-Phenylalanine [outside] + H+ [outside] <=> L-Phenylalanine [inside] + H+ [inside]
Serine transporter
  rxn05307: L-Serine [outside] + H+ [outside] <=> L-Serine [inside] + H+ [inside]
Glycolate permease
  rxn05470: H+ [outside] + Glycolate [outside] <=> H+ [inside] + Glycolate [inside]
2-oxoglutarate/malate translocator-like protein
  rxn09699: 2-Oxoglutarate [inside] + L-Malate [outside] <=> 2-Oxoglutarate [outside] + L-Malate [inside]
Arsenic efflux pump protein
  rxn05506: Arsenate [inside] <=> Arsenate [outside]
  rxn05507: Arsenite [inside] <=> Arsenite [outside]
Arsenical pump membrane protein
  rxn05506: Arsenate [inside] <=> Arsenate [outside]
  rxn05507: Arsenite [inside] <=> Arsenite [outside]
Calcium/proton antiporter
  rxn05514: Ca2+ [inside] + H+ [outside] <=> Ca2+ [outside] + H+ [inside]
calcium/proton exchanger
  rxn05514: Ca2+ [inside] + H+ [outside] <=> Ca2+ [outside] + H+ [inside]
Chromate transport protein
  rxn05526: H+ [outside] + chromate [inside] <=> H+ [inside] + chromate [outside]
Purine-cytosine permease
  rxn05527: H+ [outside] + Cytosine [outside] <=> H+ [inside] + Cytosine [inside]
Copper-translocating P-type ATPase (EC 3.6.3.4)
  rxn05528: H2O [inside] + ATP [inside] + Cu2+ [inside] => ADP [inside] + Phosphate [inside] + Cu2+ [outside] + H+ [inside]
  rxn10481: H2O [inside] + ATP [inside] + Cu2+ [outside] => ADP [inside] + Phosphate [inside] + Cu2+ [inside] + H+ [inside]
Dipeptide-binding ABC transporter, periplasmic substrate-binding component (TC 3.A.1.5.2)
  rxn05533: H2O [inside] + ATP [inside] + ala-L-asp-L [outside] => ADP [inside] + Phosphate [inside] + H+ [inside] + ala-L-asp-L [inside]
  rxn05534: H2O [inside] + ATP [inside] + gly-glu-L [outside] => ADP [inside] + Phosphate [inside] + H+ [inside] + gly-glu-L [inside]
  rxn05535: H2O [inside] + ATP [inside] + Gly-Met [outside] => ADP [inside] + Phosphate [inside] + H+ [inside] + Gly-Met [inside]
  rxn05536: H2O [inside] + ATP [inside] + met-L-ala-L [outside] => ADP [inside] + Phosphate [inside] + H+ [inside] + met-L-ala-L [inside]
  rxn05537: H2O [inside] + ATP [inside] + gly-asp-L [outside] => ADP [inside] + Phosphate [inside] + H+ [inside] + gly-asp-L [inside]
  rxn05538: H2O [inside] + ATP [inside] + gly-pro-L [outside] => ADP [inside] + Phosphate [inside] + H+ [inside] + gly-pro-L [inside]
  rxn05539: H2O [inside] + ATP [inside] + Cys-Gly [outside] => ADP [inside] + Phosphate [inside] + H+ [inside] + Cys-Gly [inside]
  rxn05540: H2O [inside] + ATP [inside] + Ala-Gln [outside] => ADP [inside] + Phosphate [inside] + H+ [inside] + Ala-Gln [inside]
  rxn05541: H2O [inside] + ATP [inside] + ala-L-glu-L [outside] => ADP [inside] + Phosphate [inside] + H+ [inside] + ala-L-glu-L [inside]
  rxn05542: H2O [inside] + ATP [inside] + L-alanylglycine [outside] => ADP [inside] + Phosphate [inside] + H+ [inside] + L-alanylglycine [inside]
  rxn05543: H2O [inside] + ATP [inside] + Ala-His [outside] => ADP [inside] + Phosphate [inside] + H+ [inside] + Ala-His [inside]
  rxn05544: H2O [inside] + ATP [inside] + Ala-Leu [outside] => ADP [inside] + Phosphate [inside] + H+ [inside] + Ala-Leu [inside]
  rxn05545: H2O [inside] + ATP [inside] + ala-L-Thr-L [outside] => ADP [inside] + Phosphate [inside] + H+ [inside] + ala-L-Thr-L [inside]
  rxn05546: H2O [inside] + ATP [inside] + gly-asn-L [outside] => ADP [inside] + Phosphate [inside] + H+ [inside] + gly-asn-L [inside]
  rxn05547: H2O [inside] + ATP [inside] + Gly-Gln [outside] => ADP [inside] + Phosphate [inside] + H+ [inside] + Gly-Gln [inside]
  rxn12848: H2O [inside] + ATP [inside] + Gly-Cys [outside] => ADP [inside] + Phosphate [inside] + H+ [inside] + Gly-Cys [inside]
  rxn12849: H2O [inside] + ATP [inside] + Gly-Leu [outside] => ADP [inside] + Phosphate [inside] + H+ [inside] + Gly-Leu [inside]
  rxn12850: H2O [inside] + ATP [inside] + Gly-Phe [outside] => ADP [inside] + Phosphate [inside] + H+ [inside] + Gly-Phe [inside]
  rxn12851: H2O [inside] + ATP [inside] + Gly-Tyr [outside] => ADP [inside] + Phosphate [inside] + H+ [inside] + Gly-Tyr [inside]
Oligopeptide ABC transporter, periplasmic oligopeptide-binding protein oppA (TC 3.A.1.5.1)
  rxn05533: H2O [inside] + ATP [inside] + ala-L-asp-L [outside] => ADP [inside] + Phosphate [inside] + H+ [inside] + ala-L-asp-L [inside]
  rxn05534: H2O [inside] + ATP [inside] + gly-glu-L [outside] => ADP [inside] + Phosphate [inside] + H+ [inside] + gly-glu-L [inside]
  rxn05535: H2O [inside] + ATP [inside] + Gly-Met [outside] => ADP [inside] + Phosphate [inside] + H+ [inside] + Gly-Met [inside]
  rxn05536: H2O [inside] + ATP [inside] + met-L-ala-L [outside] => ADP [inside] + Phosphate [inside] + H+ [inside] + met-L-ala-L [inside]
  rxn05537: H2O [inside] + ATP [inside] + gly-asp-L [outside] => ADP [inside] + Phosphate [inside] + H+ [inside] + gly-asp-L [inside]
  rxn05538: H2O [inside] + ATP [inside] + gly-pro-L [outside] => ADP [inside] + Phosphate [inside] + H+ [inside] + gly-pro-L [inside]
  rxn05539: H2O [inside] + ATP [inside] + Cys-Gly [outside] => ADP [inside] + Phosphate [inside] + H+ [inside] + Cys-Gly [inside]
  rxn05540: H2O [inside] + ATP [inside] + Ala-Gln [outside] => ADP [inside] + Phosphate [inside] + H+ [inside] + Ala-Gln [inside]
  rxn05541: H2O [inside] + ATP [inside] + ala-L-glu-L [outside] => ADP [inside] + Phosphate [inside] + H+ [inside] + ala-L-glu-L [inside]
  rxn05542: H2O [inside] + ATP [inside] + L-alanylglycine [outside] => ADP [inside] + Phosphate [inside] + H+ [inside] + L-alanylglycine [inside]
  rxn05543: H2O [inside] + ATP [inside] + Ala-His [outside] => ADP [inside] + Phosphate [inside] + H+ [inside] + Ala-His [inside]
  rxn05544: H2O [inside] + ATP [inside] + Ala-Leu [outside] => ADP [inside] + Phosphate [inside] + H+ [inside] + Ala-Leu [inside]
  rxn05545: H2O [inside] + ATP [inside] + ala-L-Thr-L [outside] => ADP [inside] + Phosphate [inside] + H+ [inside] + ala-L-Thr-L [inside]
  rxn05546: H2O [inside] + ATP [inside] + gly-asn-L [outside] => ADP [inside] + Phosphate [inside] + H+ [inside] + gly-asn-L [inside]
  rxn05547: H2O [inside] + ATP [inside] + Gly-Gln [outside] => ADP [inside] + Phosphate [inside] + H+ [inside] + Gly-Gln [inside]
  rxn12848: H2O [inside] + ATP [inside] + Gly-Cys [outside] => ADP [inside] + Phosphate [inside] + H+ [inside] + Gly-Cys [inside]
  rxn12849: H2O [inside] + ATP [inside] + Gly-Leu [outside] => ADP [inside] + Phosphate [inside] + H+ [inside] + Gly-Leu [inside]
  rxn12850: H2O [inside] + ATP [inside] + Gly-Phe [outside] => ADP [inside] + Phosphate [inside] + H+ [inside] + Gly-Phe [inside]
  rxn12851: H2O [inside] + ATP [inside] + Gly-Tyr [outside] => ADP [inside] + Phosphate [inside] + H+ [inside] + Gly-Tyr [inside]
Oligopeptide transport ATP-binding protein oppD (TC 3.A.1.5.1)
  rxn05533: H2O [inside] + ATP [inside] + ala-L-asp-L [outside] => ADP [inside] + Phosphate [inside] + H+ [inside] + ala-L-asp-L [inside]
  rxn05534: H2O [inside] + ATP [inside] + gly-glu-L [outside] => ADP [inside] + Phosphate [inside] + H+ [inside] + gly-glu-L [inside]
  rxn05535: H2O [inside] + ATP [inside] + Gly-Met [outside] => ADP [inside] + Phosphate [inside] + H+ [inside] + Gly-Met [inside]
  rxn05536: H2O [inside] + ATP [inside] + met-L-ala-L [outside] => ADP [inside] + Phosphate [inside] + H+ [inside] + met-L-ala-L [inside]
  rxn05537: H2O [inside] + ATP [inside] + gly-asp-L [outside] => ADP [inside] + Phosphate [inside] + H+ [inside] + gly-asp-L [inside]
  rxn05538: H2O [inside] + ATP [inside] + gly-pro-L [outside] => ADP [inside] + Phosphate [inside] + H+ [inside] + gly-pro-L [inside]
  rxn05539: H2O [inside] + ATP [inside] + Cys-Gly [outside] => ADP [inside] + Phosphate [inside] + H+ [inside] + Cys-Gly [inside]
  rxn05540: H2O [inside] + ATP [inside] + Ala-Gln [outside] => ADP [inside] + Phosphate [inside] + H+ [inside] + Ala-Gln [inside]
  rxn05541: H2O [inside] + ATP [inside] + ala-L-glu-L [outside] => ADP [inside] + Phosphate [inside] + H+ [inside] + ala-L-glu-L [inside]
  rxn05542: H2O [inside] + ATP [inside] + L-alanylglycine [outside] => ADP [inside] + Phosphate [inside] + H+ [inside] + L-alanylglycine [inside]
  rxn05543: H2O [inside] + ATP [inside] + Ala-His [outside] => ADP [inside] + Phosphate [inside] + H+ [inside] + Ala-His [inside]
  rxn05544: H2O [inside] + ATP [inside] + Ala-Leu [outside] => ADP [inside] + Phosphate [inside] + H+ [inside] + Ala-Leu [inside]
  rxn05545: H2O [inside] + ATP [inside] + ala-L-Thr-L [outside] => ADP [inside] + Phosphate [inside] + H+ [inside] + ala-L-Thr-L [inside]
  rxn05546: H2O [inside] + ATP [inside] + gly-asn-L [outside] => ADP [inside] + Phosphate [inside] + H+ [inside] + gly-asn-L [inside]
  rxn05547: H2O [inside] + ATP [inside] + Gly-Gln [outside] => ADP [inside] + Phosphate [inside] + H+ [inside] + Gly-Gln [inside]
  rxn12848: H2O [inside] + ATP [inside] + Gly-Cys [outside] => ADP [inside] + Phosphate [inside] + H+ [inside] + Gly-Cys [inside]
  rxn12849: H2O [inside] + ATP [inside] + Gly-Leu [outside] => ADP [inside] + Phosphate [inside] + H+ [inside] + Gly-Leu [inside]
  rxn12850: H2O [inside] + ATP [inside] + Gly-Phe [outside] => ADP [inside] + Phosphate [inside] + H+ [inside] + Gly-Phe [inside]
  rxn12851: H2O [inside] + ATP [inside] + Gly-Tyr [outside] => ADP [inside] + Phosphate [inside] + H+ [inside] + Gly-Tyr [inside]
Oligopeptide transport ATP-binding protein oppF (TC 3.A.1.5.1)
  rxn05533: H2O [inside] + ATP [inside] + ala-L-asp-L [outside] => ADP [inside] + Phosphate [inside] + H+ [inside] + ala-L-asp-L [inside]
  rxn05534: H2O [inside] + ATP [inside] + gly-glu-L [outside] => ADP [inside] + Phosphate [inside] + H+ [inside] + gly-glu-L [inside]
  rxn05535: H2O [inside] + ATP [inside] + Gly-Met [outside] => ADP [inside] + Phosphate [inside] + H+ [inside] + Gly-Met [inside]
  rxn05536: H2O [inside] + ATP [inside] + met-L-ala-L [outside] => ADP [inside] + Phosphate [inside] + H+ [inside] + met-L-ala-L [inside]
  rxn05537: H2O [inside] + ATP [inside] + gly-asp-L [outside] => ADP [inside] + Phosphate [inside] + H+ [inside] + gly-asp-L [inside]
  rxn05538: H2O [inside] + ATP [inside] + gly-pro-L [outside] => ADP [inside] + Phosphate [inside] + H+ [inside] + gly-pro-L [inside]
  rxn05539: H2O [inside] + ATP [inside] + Cys-Gly [outside] => ADP [inside] + Phosphate [inside] + H+ [inside] + Cys-Gly [inside]
  rxn05540: H2O [inside] + ATP [inside] + Ala-Gln [outside] => ADP [inside] + Phosphate [inside] + H+ [inside] + Ala-Gln [inside]
  rxn05541: H2O [inside] + ATP [inside] + ala-L-glu-L [outside] => ADP [inside] + Phosphate [inside] + H+ [inside] + ala-L-glu-L [inside]
  rxn05542: H2O [inside] + ATP [inside] + L-alanylglycine [outside] => ADP [inside] + Phosphate [inside] + H+ [inside] + L-alanylglycine [inside]
  rxn05543: H2O [inside] + ATP [inside] + Ala-His [outside] => ADP [inside] + Phosphate [inside] + H+ [inside] + Ala-His [inside]
  rxn05544: H2O [inside] + ATP [inside] + Ala-Leu [outside] => ADP [inside] + Phosphate [inside] + H+ [inside] + Ala-Leu [inside]
  rxn05545: H2O [inside] + ATP [inside] + ala-L-Thr-L [outside] => ADP [inside] + Phosphate [inside] + H+ [inside] + ala-L-Thr-L [inside]
  rxn05546: H2O [inside] + ATP [inside] + gly-asn-L [outside] => ADP [inside] + Phosphate [inside] + H+ [inside] + gly-asn-L [inside]
  rxn05547: H2O [inside] + ATP [inside] + Gly-Gln [outside] => ADP [inside] + Phosphate [inside] + H+ [inside] + Gly-Gln [inside]
  rxn12848: H2O [inside] + ATP [inside] + Gly-Cys [outside] => ADP [inside] + Phosphate [inside] + H+ [inside] + Gly-Cys [inside]
  rxn12849: H2O [inside] + ATP [inside] + Gly-Leu [outside] => ADP [inside] + Phosphate [inside] + H+ [inside] + Gly-Leu [inside]
  rxn12850: H2O [inside] + ATP [inside] + Gly-Phe [outside] => ADP [inside] + Phosphate [inside] + H+ [inside] + Gly-Phe [inside]
  rxn12851: H2O [inside] + ATP [inside] + Gly-Tyr [outside] => ADP [inside] + Phosphate [inside] + H+ [inside] + Gly-Tyr [inside]
Oligopeptide transport system permease protein oppC (TC 3.A.1.5.1)
  rxn05533: H2O [inside] + ATP [inside] + ala-L-asp-L [outside] => ADP [inside] + Phosphate [inside] + H+ [inside] + ala-L-asp-L [inside]
  rxn05534: H2O [inside] + ATP [inside] + gly-glu-L [outside] => ADP [inside] + Phosphate [inside] + H+ [inside] + gly-glu-L [inside]
  rxn05535: H2O [inside] + ATP [inside] + Gly-Met [outside] => ADP [inside] + Phosphate [inside] + H+ [inside] + Gly-Met [inside]
  rxn05536: H2O [inside] + ATP [inside] + met-L-ala-L [outside] => ADP [inside] + Phosphate [inside] + H+ [inside] + met-L-ala-L [inside]
  rxn05537: H2O [inside] + ATP [inside] + gly-asp-L [outside] => ADP [inside] + Phosphate [inside] + H+ [inside] + gly-asp-L [inside]
  rxn05538: H2O [inside] + ATP [inside] + gly-pro-L [outside] => ADP [inside] + Phosphate [inside] + H+ [inside] + gly-pro-L [inside]
  rxn05539: H2O [inside] + ATP [inside] + Cys-Gly [outside] => ADP [inside] + Phosphate [inside] + H+ [inside] + Cys-Gly [inside]
  rxn05540: H2O [inside] + ATP [inside] + Ala-Gln [outside] => ADP [inside] + Phosphate [inside] + H+ [inside] + Ala-Gln [inside]
  rxn05541: H2O [inside] + ATP [inside] + ala-L-glu-L [outside] => ADP [inside] + Phosphate [inside] + H+ [inside] + ala-L-glu-L [inside]
  rxn05542: H2O [inside] + ATP [inside] + L-alanylglycine [outside] => ADP [inside] + Phosphate [inside] + H+ [inside] + L-alanylglycine [inside]
  rxn05543: H2O [inside] + ATP [inside] + Ala-His [outside] => ADP [inside] + Phosphate [inside] + H+ [inside] + Ala-His [inside]
  rxn05544: H2O [inside] + ATP [inside] + Ala-Leu [outside] => ADP [inside] + Phosphate [inside] + H+ [inside] + Ala-Leu [inside]
  rxn05545: H2O [inside] + ATP [inside] + ala-L-Thr-L [outside] => ADP [inside] + Phosphate [inside] + H+ [inside] + ala-L-Thr-L [inside]
  rxn05546: H2O [inside] + ATP [inside] + gly-asn-L [outside] => ADP [inside] + Phosphate [inside] + H+ [inside] + gly-asn-L [inside]
  rxn05547: H2O [inside] + ATP [inside] + Gly-Gln [outside] => ADP [inside] + Phosphate [inside] + H+ [inside] + Gly-Gln [inside]
  rxn12848: H2O [inside] + ATP [inside] + Gly-Cys [outside] => ADP [inside] + Phosphate [inside] + H+ [inside] + Gly-Cys [inside]
  rxn12849: H2O [inside] + ATP [inside] + Gly-Leu [outside] => ADP [inside] + Phosphate [inside] + H+ [inside] + Gly-Leu [inside]
  rxn12850: H2O [inside] + ATP [inside] + Gly-Phe [outside] => ADP [inside] + Phosphate [inside] + H+ [inside] + Gly-Phe [inside]
  rxn12851: H2O [inside] + ATP [inside] + Gly-Tyr [outside] => ADP [inside] + Phosphate [inside] + H+ [inside] + Gly-Tyr [inside]
Ethanolamine permease
  rxn05551: H+ [outside] + Aminoethanol [outside] <=> H+ [inside] + Aminoethanol [inside]
Ferrous iron transport protein B
  rxn05555: H2O [inside] + ATP [inside] + Fe+2 [outside] => ADP [inside] + Phosphate [inside] + H+ [inside] + Fe+2 [inside]
Uptake hydrogenase large subunit (EC 1.12.99.6)
  rxn10117: 2 H+ [inside] + H2 [inside] + 2-Demethylmenaquinone 8 [inside] => 2 H+ [outside] + 2-Demethylmenaquinol 8 [inside]
  rxn10118: 2 H+ [inside] + H2 [inside] + Ubiquinone-8 [inside] => 2 H+ [outside] + Ubiquinol-8 [inside]
  rxn10119: 2 H+ [inside] + H2 [inside] + Menaquinone 8 [inside] => 2 H+ [outside] + Menaquinol 8 [inside]
Uptake hydrogenase small subunit precursor (EC 1.12.99.6)
  rxn10117: 2 H+ [inside] + H2 [inside] + 2-Demethylmenaquinone 8 [inside] => 2 H+ [outside] + 2-Demethylmenaquinol 8 [inside]
  rxn10118: 2 H+ [inside] + H2 [inside] + Ubiquinone-8 [inside] => 2 H+ [outside] + Ubiquinol-8 [inside]
  rxn10119: 2 H+ [inside] + H2 [inside] + Menaquinone 8 [inside] => 2 H+ [outside] + Menaquinol 8 [inside]
gamma-aminobutyrate (GABA) permease
  rxn05564: H+ [outside] + GABA [outside] <=> H+ [inside] + GABA [inside]
D-galactarate permease
  rxn05565: H+ [outside] + D-Mucic acid [outside] <=> H+ [inside] + D-Mucic acid [inside]
  rxn05572: H+ [outside] + D-Glucarate [outside] <=> H+ [inside] + D-Glucarate [inside]
D-glucarate permease
  rxn05565: H+ [outside] + D-Mucic acid [outside] <=> H+ [inside] + D-Mucic acid [inside]
  rxn05572: H+ [outside] + D-Glucarate [outside] <=> H+ [inside] + D-Glucarate [inside]
Gluconate permease, Bsu4004 homolog
  rxn05571: H+ [outside] + GLCN [outside] <=> H+ [inside] + GLCN [inside]
High-affinity gluconate transporter GntT
  rxn05571: H+ [outside] + GLCN [outside] <=> H+ [inside] + GLCN [inside]
L-idonate, D-gluconate, 5-keto-D-gluconate transporter
  rxn05571: H+ [outside] + GLCN [outside] <=> H+ [inside] + GLCN [inside]
  rxn10167: H+ [outside] + L-Idonate [outside] <=> H+ [inside] + L-Idonate [inside]
Glucose dehydrogenase, PQQ-dependent (EC 1.1.5.2)
  rxn10116: H2O [inside] + D-Glucose [inside] + Ubiquinone-8 [outside] => H+ [inside] + GLCN [inside] + Ubiquinol-8 [outside]
Soluble aldose sugar dehydrogenase, PQQ-dependent (EC 1.1.5.-)
  rxn10116: H2O [inside] + D-Glucose [inside] + Ubiquinone-8 [outside] => H+ [inside] + GLCN [inside] + Ubiquinol-8 [outside]
Cytochrome O ubiquinol oxidase subunit I (EC 1.10.3.-)
  rxn10113: 0.5 O2 [inside] + 2.5 H+ [inside] + Ubiquinol-8 [inside] => H2O [inside] + 2.5 H+ [outside] + Ubiquinone-8 [inside]
  rxn10806: 0.5 O2 [inside] + 2 H+ [inside] + Menaquinol 8 [inside] => H2O [inside] + 2 H+ [outside] + Menaquinone 8 [inside]
Cytochrome O ubiquinol oxidase subunit II (EC 1.10.3.-)
  rxn10113: 0.5 O2 [inside] + 2.5 H+ [inside] + Ubiquinol-8 [inside] => H2O [inside] + 2.5 H+ [outside] + Ubiquinone-8 [inside]
  rxn10806: 0.5 O2 [inside] + 2 H+ [inside] + Menaquinol 8 [inside] => H2O [inside] + 2 H+ [outside] + Menaquinone 8 [inside]
Cytochrome O ubiquinol oxidase subunit III (EC 1.10.3.-)
  rxn10113: 0.5 O2 [inside] + 2.5 H+ [inside] + Ubiquinol-8 [inside] => H2O [inside] + 2.5 H+ [outside] + Ubiquinone-8 [inside]
  rxn10806: 0.5 O2 [inside] + 2 H+ [inside] + Menaquinol 8 [inside] => H2O [inside] + 2 H+ [outside] + Menaquinone 8 [inside]
Cytochrome O ubiquinol oxidase subunit IV (EC 1.10.3.-)
  rxn10113: 0.5 O2 [inside] + 2.5 H+ [inside] + Ubiquinol-8 [inside] => H2O [inside] + 2.5 H+ [outside] + Ubiquinone-8 [inside]
  rxn10806: 0.5 O2 [inside] + 2 H+ [inside] + Menaquinol 8 [inside] => H2O [inside] + 2 H+ [outside] + Menaquinone 8 [inside]
Cytochrome d ubiquinol oxidase subunit I (EC 1.10.3.-)
  rxn10113: 0.5 O2 [inside] + 2.5 H+ [inside] + Ubiquinol-8 [inside] => H2O [inside] + 2.5 H+ [outside] + Ubiquinone-8 [inside]
  rxn10118: 2 H+ [inside] + H2 [inside] + Ubiquinone-8 [inside] => 2 H+ [outside] + Ubiquinol-8 [inside]
  rxn10806: 0.5 O2 [inside] + 2 H+ [inside] + Menaquinol 8 [inside] => H2O [inside] + 2 H+ [outside] + Menaquinone 8 [inside]
Cytochrome d ubiquinol oxidase subunit II (EC 1.10.3.-)
  rxn10113: 0.5 O2 [inside] + 2.5 H+ [inside] + Ubiquinol-8 [inside] => H2O [inside] + 2.5 H+ [outside] + Ubiquinone-8 [inside]
  rxn10806: 0.5 O2 [inside] + 2 H+ [inside] + Menaquinol 8 [inside] => H2O [inside] + 2 H+ [outside] + Menaquinone 8 [inside]
Transport ATP-binding protein CydC
  rxn10113: 0.5 O2 [inside] + 2.5 H+ [inside] + Ubiquinol-8 [inside] => H2O [inside] + 2.5 H+ [outside] + Ubiquinone-8 [inside]
Transport ATP-binding protein CydD
  rxn10113: 0.5 O2 [inside] + 2.5 H+ [inside] + Ubiquinol-8 [inside] => H2O [inside] + 2.5 H+ [outside] + Ubiquinone-8 [inside]
Ubiquinol--cytochrome c reductase, cytochrome B subunit (EC 1.10.2.2)
  rxn10113: 0.5 O2 [inside] + 2.5 H+ [inside] + Ubiquinol-8 [inside] => H2O [inside] + 2.5 H+ [outside] + Ubiquinone-8 [inside]
  rxn10806: 0.5 O2 [inside] + 2 H+ [inside] + Menaquinol 8 [inside] => H2O [inside] + 2 H+ [outside] + Menaquinone 8 [inside]
Ubiquinol-cytochrome C reductase iron-sulfur subunit (EC 1.10.2.2)
  rxn10113: 0.5 O2 [inside] + 2.5 H+ [inside] + Ubiquinol-8 [inside] => H2O [inside] + 2.5 H+ [outside] + Ubiquinone-8 [inside]
  rxn10806: 0.5 O2 [inside] + 2 H+ [inside] + Menaquinol 8 [inside] => H2O [inside] + 2 H+ [outside] + Menaquinone 8 [inside]
quinol oxidase polypeptide I QoxB (EC:1.9.3.-)
  rxn10113: 0.5 O2 [inside] + 2.5 H+ [inside] + Ubiquinol-8 [inside] => H2O [inside] + 2.5 H+ [outside] + Ubiquinone-8 [inside]
quinol oxidase polypeptide II QoxA (EC:1.9.3.-)
  rxn10113: 0.5 O2 [inside] + 2.5 H+ [inside] + Ubiquinol-8 [inside] => H2O [inside] + 2.5 H+ [outside] + Ubiquinone-8 [inside]
quinol oxidase polypeptide III QoxC (EC:1.9.3.-)
  rxn10113: 0.5 O2 [inside] + 2.5 H+ [inside] + Ubiquinol-8 [inside] => H2O [inside] + 2.5 H+ [outside] + Ubiquinone-8 [inside]
quinol oxidase polypeptide IV QoxD (EC:1.9.3.-)
  rxn10113: 0.5 O2 [inside] + 2.5 H+ [inside] + Ubiquinol-8 [inside] => H2O [inside] + 2.5 H+ [outside] + Ubiquinone-8 [inside]
Hexuronate transporter
  rxn05574: H+ [outside] + Glucuronate [outside] <=> H+ [inside] + Glucuronate [inside]
  rxn05673: H+ [outside] + D-Galacturonate [outside] <=> H+ [inside] + D-Galacturonate [inside]
Glycerol uptake facilitator protein
  rxn05581: Glycerol [inside] <=> Glycerol [outside]
Magnesium and cobalt transport protein CorA
  rxn05616: Mg [inside] <=> Mg [outside]
  rxn10474: Co2+ [inside] <=> Co2+ [outside]
Magnesium transporter
  rxn05616: Mg [inside] <=> Mg [outside]
Major myo-inositol transporter IolT
  rxn05593: H+ [outside] + L-Inositol [outside] <=> H+ [inside] + L-Inositol [inside]
Minor myo-inositol transporter IolF
  rxn05593: H+ [outside] + L-Inositol [outside] <=> H+ [inside] + L-Inositol [inside]
Potassium uptake protein TrkH
  rxn05596: H+ [outside] + K+ [inside] <=> H+ [inside] + K+ [outside]
Potassium uptake protein, integral membrane component, KtrA
  rxn05596: H+ [outside] + K+ [inside] <=> H+ [inside] + K+ [outside]
Potassium uptake protein, integral membrane component, KtrB
  rxn05596: H+ [outside] + K+ [inside] <=> H+ [inside] + K+ [outside]
Potassium uptake protein, integral membrane component, KtrD
  rxn05596: H+ [outside] + K+ [inside] <=> H+ [inside] + K+ [outside]
Trk system potassium uptake protein TrkG
  rxn05596: H+ [outside] + K+ [inside] <=> H+ [inside] + K+ [outside]
Trk system potassium uptake protein trkA
  rxn05596: H+ [outside] + K+ [inside] <=> H+ [inside] + K+ [outside]
potassium uptake
  rxn05596: H+ [outside] + K+ [inside] <=> H+ [inside] + K+ [outside]
Potassium-transporting ATPase A chain (EC 3.6.3.12) (TC 3.A.3.7.1)
  rxn10168: H2O [inside] + ATP [inside] + K+ [outside] => ADP [inside] + Phosphate [inside] + H+ [inside] + K+ [inside]
Potassium-transporting ATPase B chain (EC 3.6.3.12) (TC 3.A.3.7.1)
  rxn10168: H2O [inside] + ATP [inside] + K+ [outside] => ADP [inside] + Phosphate [inside] + H+ [inside] + K+ [inside]
Potassium-transporting ATPase C chain (EC 3.6.3.12) (TC 3.A.3.7.1)
  rxn10168: H2O [inside] + ATP [inside] + K+ [outside] => ADP [inside] + Phosphate [inside] + H+ [inside] + K+ [inside]
ammonium transporter family protein
  rxn10868: NH3 [outside] + K+ [inside] <=> NH3 [inside] + K+ [outside]
PTS system, lactose-specific IIA component (EC 2.7.1.69)
  rxn10865: Phosphoenolpyruvate [inside] + LACT [outside] => Pyruvate [inside] + Lactose-6-phosphate [inside]
PTS system, mannose-specific IIA component (EC 2.7.1.69)
  rxn05610: Phosphoenolpyruvate [inside] + D-Mannose [outside] => Pyruvate [inside] + D-mannose-6-phosphate [inside]
PTS system, mannose-specific IIB component (EC 2.7.1.69)
  rxn05610: Phosphoenolpyruvate [inside] + D-Mannose [outside] => Pyruvate [inside] + D-mannose-6-phosphate [inside]
PTS system, mannose-specific IIC component (EC 2.7.1.69)
  rxn05610: Phosphoenolpyruvate [inside] + D-Mannose [outside] => Pyruvate [inside] + D-mannose-6-phosphate [inside]
PTS system, mannose-specific IID component (EC 2.7.1.69)
  rxn05610: Phosphoenolpyruvate [inside] + D-Mannose [outside] => Pyruvate [inside] + D-mannose-6-phosphate [inside]
Predicted molybdate-responsive regulator YvgK in bacilli
  rxn05619: H2O [inside] + ATP [inside] + Molybdate [outside] => ADP [inside] + Phosphate [inside] + H+ [inside] + Molybdate [inside]
L-Proline/Glycine betaine transporter ProP
  rxn05638: H+ [outside] + L-Proline [outside] <=> H+ [inside] + L-Proline [inside]
  rxn10945: L-Proline [outside] <=> L-Proline [inside]
Glucitol/sorbitol-specific transport protein gutA
  rxn05648: H+ [outside] + Sorbitol [outside] <=> H+ [inside] + Sorbitol [inside]
  rxn09661: D-Gulitol [outside] <=> D-Gulitol [inside]
PTS system, glucitol/sorbitol-specific IIA component (EC 2.7.1.69)
  rxn10184: Phosphoenolpyruvate [inside] + Sorbitol [outside] => Pyruvate [inside] + D-glucitol 6-phosphate [inside]
PTS system, glucitol/sorbitol-specific IIB component and second of two IIC components (EC 2.7.1.69)
  rxn10184: Phosphoenolpyruvate [inside] + Sorbitol [outside] => Pyruvate [inside] + D-glucitol 6-phosphate [inside]
PTS system, glucitol/sorbitol-specific IIC component (EC 2.7.1.69)
  rxn10184: Phosphoenolpyruvate [inside] + Sorbitol [outside] => Pyruvate [inside] + D-glucitol 6-phosphate [inside]
Low affinity tryptophan permease
  rxn05663: L-Tryptophan [outside] + H+ [outside] <=> L-Tryptophan [inside] + H+ [inside]
Tryptophan-specific transport protein
  rxn05663: L-Tryptophan [outside] + H+ [outside] <=> L-Tryptophan [inside] + H+ [inside]
Eukaryotic-type low-affinity urea transporter
  rxn05667: Urea [outside] <=> Urea [inside]
Urea channel UreI
  rxn05667: Urea [outside] <=> Urea [inside]
2-keto-3-deoxygluconate permease (KDG permease)
  rxn05681: H+ [outside] + 2-keto-3-deoxygluconate [outside] <=> H+ [inside] + 2-keto-3-deoxygluconate [inside]
Cytochrome c-type protein TorC
  rxn10127: H+ [inside] + (CH3)3NO [inside] + Menaquinol 8 [outside] => H2O [inside] + (CH3)3N [inside] + Menaquinone 8 [outside]
  rxn10128: H+ [inside] + (CH3)3NO [inside] + 2-Demethylmenaquinol 8 [outside] => H2O [inside] + (CH3)3N [inside] + 2-Demethylmenaquinone 8 [outside]
Cytochrome c-type protein TorY
  rxn10127: H+ [inside] + (CH3)3NO [inside] + Menaquinol 8 [outside] => H2O [inside] + (CH3)3N [inside] + Menaquinone 8 [outside]
  rxn10128: H+ [inside] + (CH3)3NO [inside] + 2-Demethylmenaquinol 8 [outside] => H2O [inside] + (CH3)3N [inside] + 2-Demethylmenaquinone 8 [outside]
Trimethylamine-N-oxide reductase (EC 1.6.6.9)
  rxn10127: H+ [inside] + (CH3)3NO [inside] + Menaquinol 8 [outside] => H2O [inside] + (CH3)3N [inside] + Menaquinone 8 [outside]
  rxn10128: H+ [inside] + (CH3)3NO [inside] + 2-Demethylmenaquinol 8 [outside] => H2O [inside] + (CH3)3N [inside] + 2-Demethylmenaquinone 8 [outside]
Menaquinone-cytochrome C oxidoreductase, cytochrome C subunit
  rxn10044: H+ [inside] + 2 Cytochrome c3+ [inside] + mql7 [inside] <=> 3 H+ [outside] + 2 Cytochrome c2+ [inside] + Menaquinone 7 [inside]
Menaquinone-cytochrome C reductase iron-sulfur subunit
  rxn10044: H+ [inside] + 2 Cytochrome c3+ [inside] + mql7 [inside] <=> 3 H+ [outside] + 2 Cytochrome c2+ [inside] + Menaquinone 7 [inside]
Menaquinone-cytochrome c reductase, cytochrome B subunit
  rxn10044: H+ [inside] + 2 Cytochrome c3+ [inside] + mql7 [inside] <=> 3 H+ [outside] + 2 Cytochrome c2+ [inside] + Menaquinone 7 [inside]
Formate hydrogenlyase subunit 2
  rxn10118: 2 H+ [inside] + H2 [inside] + Ubiquinone-8 [inside] => 2 H+ [outside] + Ubiquinol-8 [inside]
Formate hydrogenlyase subunit 3
  rxn10118: 2 H+ [inside] + H2 [inside] + Ubiquinone-8 [inside] => 2 H+ [outside] + Ubiquinol-8 [inside]
Formate hydrogenlyase subunit 4
  rxn10118: 2 H+ [inside] + H2 [inside] + Ubiquinone-8 [inside] => 2 H+ [outside] + Ubiquinol-8 [inside]
Formate hydrogenlyase subunit 5
  rxn10118: 2 H+ [inside] + H2 [inside] + Ubiquinone-8 [inside] => 2 H+ [outside] + Ubiquinol-8 [inside]
Formate hydrogenlyase subunit 6
  rxn10118: 2 H+ [inside] + H2 [inside] + Ubiquinone-8 [inside] => 2 H+ [outside] + Ubiquinol-8 [inside]
Formate hydrogenlyase subunit 7
  rxn10118: 2 H+ [inside] + H2 [inside] + Ubiquinone-8 [inside] => 2 H+ [outside] + Ubiquinol-8 [inside]
Ni,Fe-hydrogenase I cytochrome b subunit
  rxn10118: 2 H+ [inside] + H2 [inside] + Ubiquinone-8 [inside] => 2 H+ [outside] + Ubiquinol-8 [inside]
NADH ubiquinone oxidoreductase chain A (EC 1.6.5.3)
  rxn10122: NADH [inside] + 4.5 H+ [inside] + Ubiquinone-8 [inside] => NAD [inside] + 3.5 H+ [outside] + Ubiquinol-8 [inside]
NADH-ubiquinone oxidoreductase chain B (EC 1.6.5.3)
  rxn10122: NADH [inside] + 4.5 H+ [inside] + Ubiquinone-8 [inside] => NAD [inside] + 3.5 H+ [outside] + Ubiquinol-8 [inside]
NADH-ubiquinone oxidoreductase chain C (EC 1.6.5.3)
  rxn10122: NADH [inside] + 4.5 H+ [inside] + Ubiquinone-8 [inside] => NAD [inside] + 3.5 H+ [outside] + Ubiquinol-8 [inside]
NADH-ubiquinone oxidoreductase chain D (EC 1.6.5.3)
  rxn10122: NADH [inside] + 4.5 H+ [inside] + Ubiquinone-8 [inside] => NAD [inside] + 3.5 H+ [outside] + Ubiquinol-8 [inside]
NADH-ubiquinone oxidoreductase chain E (EC 1.6.5.3)
  rxn10122: NADH [inside] + 4.5 H+ [inside] + Ubiquinone-8 [inside] => NAD [inside] + 3.5 H+ [outside] + Ubiquinol-8 [inside]
NADH-ubiquinone oxidoreductase chain F (EC 1.6.5.3)
  rxn10122: NADH [inside] + 4.5 H+ [inside] + Ubiquinone-8 [inside] => NAD [inside] + 3.5 H+ [outside] + Ubiquinol-8 [inside]
NADH-ubiquinone oxidoreductase chain G (EC 1.6.5.3)
  rxn10122: NADH [inside] + 4.5 H+ [inside] + Ubiquinone-8 [inside] => NAD [inside] + 3.5 H+ [outside] + Ubiquinol-8 [inside]
NADH-ubiquinone oxidoreductase chain H (EC 1.6.5.3)
  rxn10122: NADH [inside] + 4.5 H+ [inside] + Ubiquinone-8 [inside] => NAD [inside] + 3.5 H+ [outside] + Ubiquinol-8 [inside]
NADH-ubiquinone oxidoreductase chain I (EC 1.6.5.3)
  rxn10122: NADH [inside] + 4.5 H+ [inside] + Ubiquinone-8 [inside] => NAD [inside] + 3.5 H+ [outside] + Ubiquinol-8 [inside]
NADH-ubiquinone oxidoreductase chain J (EC 1.6.5.3)
  rxn10122: NADH [inside] + 4.5 H+ [inside] + Ubiquinone-8 [inside] => NAD [inside] + 3.5 H+ [outside] + Ubiquinol-8 [inside]
NADH-ubiquinone oxidoreductase chain K (EC 1.6.5.3)
  rxn10122: NADH [inside] + 4.5 H+ [inside] + Ubiquinone-8 [inside] => NAD [inside] + 3.5 H+ [outside] + Ubiquinol-8 [inside]
NADH-ubiquinone oxidoreductase chain L (EC 1.6.5.3)
  rxn10122: NADH [inside] + 4.5 H+ [inside] + Ubiquinone-8 [inside] => NAD [inside] + 3.5 H+ [outside] + Ubiquinol-8 [inside]
NADH-ubiquinone oxidoreductase chain M (EC 1.6.5.3)
  rxn10122: NADH [inside] + 4.5 H+ [inside] + Ubiquinone-8 [inside] => NAD [inside] + 3.5 H+ [outside] + Ubiquinol-8 [inside]
NADH-ubiquinone oxidoreductase chain N (EC 1.6.5.3)
  rxn10122: NADH [inside] + 4.5 H+ [inside] + Ubiquinone-8 [inside] => NAD [inside] + 3.5 H+ [outside] + Ubiquinol-8 [inside]
Outer membrane vitamin B12 receptor BtuB
  rxn10147: H2O [inside] + ATP [inside] + Cbl [outside] => ADP [inside] + Phosphate [inside] + H+ [inside] + Cbl [inside]
Magnesium citrate secondary transporter
  rxn10855: H+ [outside] + Citrate-Mg [outside] <=> H+ [inside] + Citrate-Mg [inside]

These steps belong to the SEED subsystem Transporters In Models.
Class: Experimental Subsystems (part 3 of 3)